10 Malonyl-CoA + Acyl-carrier protein <=> 3,5,7,9,11,13,15,17,19-Nonaoxo-eicosanoyl-[acp] + 10 CO2 + 10 CoA
KEGG reaction R06643

Equation:
10 Malonyl-CoA + Acyl-carrier protein <=> 3,5,7,9,11,13,15,17,19-Nonaoxo-eicosanoyl-[acp] + 10 CO2 + 10 CoA

Compounds:
* CoA (C00010, C21H36N7O16P3S)
* CO2 (C00011, CO2)
* Malonyl-CoA (C00083, C24H38N7O19P3S)
* Acyl-carrier protein (C00229, HSR)
* 3,5,7,9,11,13,15,17,19-Nonaoxo-eicosanoyl-[acp] (C12354, C20H21O10SR)

Substrate-product pairs:
* CoA / Malonyl-CoA (RC00004)
* Acyl-carrier protein / 3,5,7,9,11,13,15,17,19-Nonaoxo-eicosanoyl-[acp] (RC00039)
* Malonyl-CoA / 3,5,7,9,11,13,15,17,19-Nonaoxo-eicosanoyl-[acp] (RC02931)
* Malonyl-CoA / 3,5,7,9,11,13,15,17,19-Nonaoxo-eicosanoyl-[acp] (RC02932)
* Malonyl-CoA / 3,5,7,9,11,13,15,17,19-Nonaoxo-eicosanoyl-[acp] (RC02947)

Pathways:
* Biosynthesis of type II polyketide backbone (map01056)
* Metabolic pathways (map01100)
* Biosynthesis of secondary metabolites (map01110)

Modules:
* Type II polyketide backbone biosynthesis, acyl-CoA + malonyl-CoA => polyketide (M00778)

Enzymes:
* tetracenomycin F2 synthase (EC 2.3.1.235)
* (EC 2.3.1.-)

Orthologs:
* minimal PKS ketosynthase (KS/KS alpha) (actI1, oxyA, K05551)
* minimal PKS chain-length factor (CLF/KS beta) (actI2, oxyB, K05552)
* minimal PKS acyl carrier protein (actI3, oxyC, K05553)

Comment:
* minimal PKS, sno1+sno2+sno3, tcmKLM, mtmPKS
